Opening, voltage-gated calcium channels
Key event 2187, AOP-Wiki

Level of organisation: Molecular
Upstream events: Increase, Cell membrane depolarization
Downstream events: Increased, Intracellular Calcium overload

Part of:
- Calcium overload in dopaminergic neurons of the substantia nigra leading to parkinsonian motor deficits (AOP 464, as molecular initiating event)